Organism: Saccharomyces cerevisiae S288C
Source: Saccharomyces Genome Database

Targets (38):
- ETR1 (YBR026C), enoyl-: chromatin immunoprecipitation-chip, cellular response to heat
- RDH54 (YBR073W), DNA-dependent ATPase RDH54: chromatin immunoprecipitation-chip, cellular response to heat
- MGR1 (YCL044C), Mgr1p: chromatin immunoprecipitation-chip, cellular response to heat
- CDC39 (YCR093W), CCR4-NOT core subunit CDC39: chromatin immunoprecipitation-chip, cellular response to heat
- RAM1 (YDL090C), protein farnesyltransferase: chromatin immunoprecipitation-chip, cellular response to heat
- BAP3 (YDR046C), amino acid transporter BAP3: chromatin immunoprecipitation-chip, cellular response to heat
- BUD27 (YFL023W), prefoldin-like protein: chromatin immunoprecipitation-chip, cellular response to heat
- STR3 (YGL184C), cystathionine beta-lyase STR3: chromatin immunoprecipitation-chip, cellular response to heat
- SHE10 (YGL228W), She10p: chromatin immunoprecipitation-chip, cellular response to heat
- TDH3 (YGR192C), glyceraldehyde-3-phosphate dehydrogenase (phosphorylating) TDH3: chromatin immunoprecipitation-chip, cellular response to heat
- YGR210C, uncharacterized protein: chromatin immunoprecipitation-chip, cellular response to heat
- ZPR1 (YGR211W), zinc finger-containing protein ZPR1: chromatin immunoprecipitation-chip, cellular response to heat
- BRL1 (YHR036W), Brl1p: chromatin immunoprecipitation-chip, cellular response to heat
- BAR1 (YIL015W), aspartyl protease BAR1: chromatin immunoprecipitation-chip, cellular response to heat
- MMF1 (YIL051C), isoleucine biosynthesis protein MMF1: chromatin immunoprecipitation-chip, cellular response to heat
- DAL3 (YIR032C), ureidoglycolate hydrolase: chromatin immunoprecipitation-chip, cellular response to heat
- HSP150 (YJL159W), heat shock protein HSP150: chromatin immunoprecipitation-chip, cellular response to heat
- NUP85 (YJR042W), Nup85p: chromatin immunoprecipitation-chip, cellular response to heat
- GPM1 (YKL152C), phosphoglycerate mutase GPM1: chromatin immunoprecipitation-chip, cellular response to heat
- COF1 (YLL050C), cofilin: chromatin immunoprecipitation-chip, cellular response to heat
- BUD20 (YLR074C), Bud20p: chromatin immunoprecipitation-chip, cellular response to heat
- XDJ1 (YLR090W), Xdj1p: chromatin immunoprecipitation-chip, cellular response to heat
- YKE2 (YLR200W), tubulin-binding prefolding complex subunit YKE2: chromatin immunoprecipitation-chip, cellular response to heat
- YLR412C-A, uncharacterized protein: chromatin immunoprecipitation-chip, cellular response to heat
- YLR419W, RNA helicase: chromatin immunoprecipitation-chip, cellular response to heat
- TAF13 (YML098W), Taf13p: chromatin immunoprecipitation-chip, cellular response to heat
- ERG5 (YMR015C), C-22 sterol desaturase: chromatin immunoprecipitation-chip, cellular response to heat
- GID8 (YMR135C), glucose-induced degradation complex subunit GID8: chromatin immunoprecipitation-chip, cellular response to heat
- SAP30 (YMR263W), Sap30p: chromatin immunoprecipitation-chip, cellular response to heat
- DYN3 (YMR299C), dynein light intermediate chain: chromatin immunoprecipitation-chip, cellular response to heat
- FIG4 (YNL325C), phosphatidylinositol-3,5-bisphosphate 5-phosphatase: chromatin immunoprecipitation-chip, cellular response to heat
- RTS1 (YOR014W), protein phosphatase 2A regulatory subunit RTS1: chromatin immunoprecipitation-chip, cellular response to heat
- YPL162C, uncharacterized protein: chromatin immunoprecipitation-chip, cellular response to heat
- SRP72 (YPL210C), signal recognition particle subunit SRP72: chromatin immunoprecipitation-chip, cellular response to heat
- CIN2 (YPL241C), GTPase-activating protein CIN2: chromatin immunoprecipitation-chip, cellular response to heat
- DIP5 (YPL265W), dicarboxylic amino acid permease: chromatin immunoprecipitation-chip, cellular response to heat
- SRP54 (YPR088C), RNA-binding signal recognition particle subunit SRP54: chromatin immunoprecipitation-chip, cellular response to heat
- LOA1 (YPR139C), lysophosphatidic acid acyltransferase LOA1: chromatin immunoprecipitation-chip, cellular response to heat

Regulator: SPT8
Regulator gene: YLR055C, SAGA complex subunit SPT8
